EC 1.1.1.50: 3alpha-hydroxysteroid 3-dehydrogenase (Si-specific) (BRENDA) (part 6 of 9)

Function:
- catalytic tetrad N86-S114-Y155-K159, catalytic roles of P185 and T188 and substrate-binding loop flexibility in 3alpha-hydroxysteroid dehydrogenase/carbonyl reductase. Structurally the substrate-binding loop of the residues, T188-K208, is unresolved, while binding with NAD+ causes the appearance of T188-P191 in the binary complex, functional roles of the flexible substrate-binding loop in conformational changes and enzyme catalysis, overview. Simulated molecular modeling gives results that are consistent with the conformational change in the substrate-binding loop after NAD+ binding. These results indicate that P185, T188 and the flexible substrate-binding loop are involved in binding with the nucleotide cofactor and with androsterone and are also involved in catalysis. Homology structure modeling, overview; Comamonas testosteroni [Hwang 2013]
- effect of progesterone in lesions, caused by neurotoxic 6-hydroxydopamine hydrobromide, on the contralateral turning behavior, overview; Rattus norvegicus [Yunes 2015]
- evolution (enzyme 3alpha-HSD/CR belongs to the short chain dehydrogenase/reductase (SDR) superfamily); Comamonas testosteroni [Hwang 2013]
- evolution (human 3alpha-HSD3 shares 97.8% sequence identity with human 20-alpha hydroxysteroid dehydrogenase (20alpha-HSD) and there is only one amino acid difference (residue 54) that is located in their steroid binding pockets. 20alpha-HSD displays a distinctive ability in transforming progesterone to 20alpha-hydroxy-progesterone); Homo sapiens [Zhang 2014]
- malfunction (enzyme silencing by specific siRNA suppresses 3alpha-HSD3 expression without interfering with 3alpha-HSD4, which shares a highly homologous active site, the 5alpha-DHT concentration increases, whereas MCF-7 cell growth is suppressed. Downregulation of 3alpha-HSD3 decreases MCF-7 breast cancer cell growth); Homo sapiens [Zhang 2016]
- malfunction (mutation at P185 in the hinge region and T188 in the loop causes a significant increase in the Kd value for NADH. Mutants P185A, P185G, T188A, and T188S show an increase the dissociation of the nucleotide cofactor, thereby increasing the rate of release of the product and producing the rate-limiting step in the hydride transfer); Comamonas testosteroni [Hwang 2013]
- malfunction (the V54L mutation significantly decreases the 3alpha-HSD activity for the reduction of 5alpha-dihydrotestosterone, while this mutation enhances the 20alpha-HSD activity to convert progesterone); Homo sapiens [Zhang 2014]
- physiological function (3-alpha hydroxysteroid dehydrogenase type 3 has an essential role in the inactivation of 5alpha-dihydrotestosterone preventing binding and activation of androgen receptor from overflowing androgen); Homo sapiens [Zhang 2014]
- physiological function (3alpha-hydroxysteroid dehydrogenase catalyzes the oxidation of the 3-hydroxyl group of steroids. The enzymatic conversion is a critical step in the enzymatic assay of urinary sulfated bile acids); Pseudomonas aeruginosa [Chen 2015]
- physiological function (3alpha-hydroxysteroid dehydrogenase type 3 plays an essential role in the inactivation of the most potent androgen 5alpha-dihydrotestosterone. Role of 3alpha-HSD3 in breast cancer cells); Homo sapiens [Zhang 2016]
- physiological function (replacement of hsdA gene by the green fluorescent protein gene inserted downstream from the hsdA regulatory region and use of the resulting strain as fluorescence based biosensor system for steroid determination. With this cell-based system testosterone can be determined in a range between 57 and 450 ng/ml, estradiol between 1.6 and 12.8 ng/ml, and cholesterol between 19.3 and 154.4 ng/nl. The sensitivity of this bioassay can be further increased by using only the cytosol of the mutant. With the resulting cell-free system testosterone is determined in a range between 28 and 219 pg/ml, estradiol between 0.029 and 0.430 fg/ml, and cholesterol between 9.7 and 77.2 fg/ml. The recovery ratio of the extraction is around 95% and the maximum fluorescence signals are obtained as early as after 30 min. Limitations of the established steroid biosensor system are quenching at higher steroid concentrations and the relatively high background of fluorescence); Comamonas testosteroni [Xiong 2009b]

Expression:
- the 3alpha-HSOR mRNA ipsilateral expression of progesterone-treated hemiparkinsonian animals is significantly augmented compared to sham and hemiparkinsonian rats. On the other hand, 3alpha-HSOR mRNA expression is no different among groups when substantia nigra samples contralateral to lesion are considered; Rattus norvegicus [Yunes 2015]
- up-regulated (several fold induction of expression in the presence of steroid substrates); Comamonas testosteroni [Xiong 2009b]

Localisation:
- no 3alpha-hydroxysteroid dehydrogenase activity in cytosol; Ictalurus punctatus [Lou 2002]
- subcellular localization of isozymes, overview; Rattus norvegicus [Sanai 2007]
- subcellular localization study, overview; Homo sapiens [Steckelbroeck 2006]
- tissue-dependent subcellular localization, overview; Homo sapiens, Rattus norvegicus [Azzarello 2008]
- cytoplasm; Homo sapiens, Rattus norvegicus [Azzarello 2008]
- cytoplasmic membrane (NADH-linked 5alpha-dihydroprogesterone 3alpha-hydroxysteroid oxidoreductase activity); Rattus norvegicus [Li 1997, Krause 1980, Karavolas 1993, Bertics 1984]
- cytoplasmic membrane (integral membrane protein); Rattus norvegicus [Li 1997]
- cytosol; Rattus norvegicus, Mus musculus, Canis lupus familiaris, Homo sapiens, Pseudomonas putida, Bos taurus, Pseudomonas sp., Gallus gallus [Penning 1985, Ikeda 1984, Hara 1988, Hastings 1981, Jacobi 1977, Nimrod 1975, Inano 1977, Campbell 1990, Iyer 1992, Adachi 1997, Nanjo 1992, Gao 1998, Pawlowski 1991, Sugimoto 1990, Stolz 1987, Morikawa 1990, Steckelbroeck 2004a, Steckelbroeck 2006, Wu 2017]
- cytosol (AKR1C17 and AKR1C9); Rattus norvegicus [Sanai 2007]
- cytosol (NADH-linked 5beta-dihydroprogesterone 3alpha-hydroxysteroid oxidoreductase activity, 97% in the cytosol); Digitalis purpurea [Seitz 1994]
- cytosol (NADPH as cofactor); Digitalis lanata [Stuhlemmer 1996]
- cytosol (NADPH-linked 5alpha-dihydroprogesterone 3alpha-hydroxysteroid oxidoreductase activity); Rattus norvegicus [Li 1997, Krause 1980, Karavolas 1993, Bertics 1984]
- microsome; Rattus norvegicus, Canis lupus familiaris, Homo sapiens, Ictalurus punctatus [Boutin 1986, Jacobi 1977, Golf 1976, Chetyrkin 2001, Bertics 1984, Lou 2002]
- microsome (low activity of NADPH-linked 5beta-dihydroprogesterone 3alpha-hydroxysteroid oxidoreductase activity); Digitalis purpurea [Seitz 1994]
- nucleus; Homo sapiens, Rattus norvegicus [Azzarello 2008]

Source tissue:
- no activity in the hepatoma cell line Hep-G2; Homo sapiens [Steckelbroeck 2006]
- tissue distribution of AKR1C3, immunohistochemic analysis, overview; Homo sapiens [Azzarello 2008]
- tissue distribution of AKR1C9, immunohistochemic analysis, overview; Rattus norvegicus [Azzarello 2008]
- tissue distribution of isozymes, overview; Rattus norvegicus [Sanai 2007]
- tissue specificity and substrate specificity of human isozymes, overview; Homo sapiens [Penning 2004]
- tissue-specific distribution of the different isozymes; Homo sapiens [Penning 2003]
- type 2 isoform is expressed in several tissues; Homo sapiens [Lin 1997]
- variations in different tissues concerning number of enzyme isoforms; Homo sapiens [Chetyrkin 2001]
- bladder; Rattus norvegicus [Azzarello 2008]
- bladder (the urothelial epithelium lining the renal pelvis is strongly immunoreactive, but stromal cells in the underlying supporting connective tissue are negative); Homo sapiens [Azzarello 2008]
- brain; Rattus norvegicus, Homo sapiens [Penning 1985, Penning 2003]
- brain (NADH-linked 5alpha-dihydroprogesterone 3alpha-hydroxysteroid oxidoreductase activity is decreased by 40-50% in lactating rats); Rattus norvegicus [Karavolas 1993]
- brain (distribution in brain regions of cytosolic and particulate 5alpha-dihydroprogesterone 3alpha-hydroxysteroid oxidoreductase activity); Rattus norvegicus [Li 1997, Karavolas 1993]
- brain (from male rats); Rattus norvegicus [Yunes 2015]
- breast cancer cell; Homo sapiens [Zhang 2016]
- cell suspension culture (low activity); Digitalis lanata [Stuhlemmer 1996]
- colon; Homo sapiens [Lin 1997]
- commercial preparation; Comamonas testosteroni [Okochi 2006, Mundaca 2012]
- embryo (preembryonic mass); Digitalis lanata [Lindemann 1997]
- embryo (somatic, dark-grown); Digitalis lanata [Lindemann 1997]
- epididymis; Rattus norvegicus [Hastings 1981]
- epididymis (no activity in the stromal cells or endothelial cells, but weak immunoreactivity in the epididymal epithelial cells); Rattus norvegicus [Azzarello 2008]
- epididymis (only a small number of epithelial cells are immunoreactive with both nuclear and cytoplasmic reactivity); Homo sapiens [Azzarello 2008]
- epithelial cell; Homo sapiens, Rattus norvegicus [Azzarello 2008]
- heart; Homo sapiens [Lin 1997]
- Hep-G2 cell (hepatoma cell); Homo sapiens [Penning 2004]
- Hep-G2 cell (hepatoma cell, expresses isozymes AKR1C1-AKR1C3); Homo sapiens [Steckelbroeck 2004a]
- Hep-G2 cell (isozyme AKR1C2); Homo sapiens [Penning 2003]
- hepatocyte (primary, high expression and activity in healthy hepatocytes); Homo sapiens [Steckelbroeck 2006]
- hypophysis (anterior); Rattus norvegicus [Karavolas 1993]
- hypophysis (cytosolic and particulate 5alpha-dihydroprogesterone 3alpha-hydroxysteroid oxidoreductase activity, increase of both enzymes during lactation); Rattus norvegicus [Karavolas 1993]
- hypophysis (female); Rattus norvegicus [Campbell 1990]
- hypothalamus; Rattus norvegicus [Krause 1980, Bertics 1984, Gao 2002]
- hypothalamus (cytosolic and particulate 5alpha-dihydroprogesterone 3alpha-hydroxysteroid oxidoreductase activity); Rattus norvegicus [Karavolas 1993]
- intestine (proximal and distal, mucosa); Ictalurus punctatus [Lou 2002]
- kidney; Homo sapiens, Rattus norvegicus [Lin 1997, Azzarello 2008]
- kidney (in renal cortex, endothelial cells of the glomeruli lack immunoreactivity for AKR1C3, but the Bowmans capsule and mesangial cells are strongly reactive, as well as larger epithelial cells of the medulla, overview); Homo sapiens [Azzarello 2008]
- kidney (specific expression of AKR1C17, two enzymes are expressed more highly in renal cortex than in the medulla); Rattus norvegicus [Sanai 2007]
- leaf (illuminated or light grown leaves); Digitalis lanata [Lindemann 1997]
- leaf (low activity in young leaves); Digitalis lanata [Stuhlemmer 1996]
- liver; Rattus norvegicus, Mus musculus, Homo sapiens, Gallus gallus, Ictalurus punctatus [Boutin 1986, Ikeda 1984, Hara 1988, Golf 1976, Biswas 1997, Iyer 1992, Lin 1997, Pawlowski 1991, Sugimoto 1990, Stolz 1987, Morikawa 1990, Lou 2002, Penning 2003, Papari-Zareei 2006, Uwai 2008, Cooper 2007, Stayrook 2008]
- liver (high expression and activity in female and male liver); Homo sapiens [Steckelbroeck 2006]
- liver (isozyme AKR1C4); Homo sapiens [Jin 2003]
- liver (isozyme AKR1C9); Rattus norvegicus [Heredia 2003]
- liver (specific isozyme AKR1C4); Homo sapiens [Penning 2004, Steckelbroeck 2004b]
- LNCaP cell; Homo sapiens [Hidai 2009]
- lung; Homo sapiens [Lin 1997]
- mammary gland (isozyme AKR1C3); Homo sapiens [Penning 2004]
- MCF-7 cell; Homo sapiens [Zhang 2016]
- mucosa; Ictalurus punctatus [Lou 2002]
- ovary; Rattus norvegicus, Homo sapiens [Nimrod 1975, Lin 1997]
- prostate; Homo sapiens, Rattus norvegicus [Rizner 2003, Penning 2003, Jin 2006, Yee 2006, Azzarello 2008]
- prostate (isozyme AKR1C2); Homo sapiens [Penning 2004]
- prostate (isozyme AKR1C4); Homo sapiens [Jin 2003]
- prostate gland; Canis lupus familiaris, Rattus norvegicus, Homo sapiens [Jacobi 1977, Inano 1977, Biswas 1997, Lin 1997, Zhu 2001]
- prostate gland (epithelial cells, but not the stromal cells or endothelial cells); Rattus norvegicus [Azzarello 2008]
- sciatic nerve (lumbar, of naive, sham-operated and neuropathic rats, enzyme expression analysis and cellular distribution in neurons and glial cells, immunohistochemic analysis, overview); Rattus norvegicus [Meyer 2008]
- shoot (culture); Digitalis purpurea, Digitalis lanata [Seitz 1994, Stuhlemmer 1996]
- skeletal muscle; Homo sapiens [Lin 1997]
- small intestine; Homo sapiens [Lin 1997]
- spinal cord (abundant enzyme expression); Rattus norvegicus [Meyer 2008]
- striatum; Rattus norvegicus [Yunes 2015]
- substantia nigra; Rattus norvegicus [Yunes 2015]
- testis; Rattus norvegicus [Hastings 1981, Azzarello 2008]
- testis (in Leydig cells, but no or poor activity in germ cells and Sertoli cells); Homo sapiens [Azzarello 2008]
- thymus; Homo sapiens [Lin 1997]

Variants:
- construction of insertion mutants, overview; Comamonas testosteroni [Hoffmann 2007]
- enzyme silencing by specific siRNA suppresses 3alpha-HSD3 expression without interfering with 3alpha-HSD4, which shares a highly homologous active site, the 5alpha-DHT concentration increases, whereas MCF7 cell growth is suppressed; Homo sapiens [Zhang 2016]
- recombinant AKR1C2 and AKR1C3 mediated prostaglandin D2 metabolism augments the PI3K/Akt proliferative signaling pathway in transfected human prostate cancer cells, overview; Homo sapiens [Wang 2008]
- D249A (mutation interrupts salt bridge between residues D249 and R167, secondary structure similar to wild-type. 30fold decrease in catalytic efficiency, decrease in melting temperature); Comamonas testosteroni [Hwang 2009]
- D249A (the mutation leads to 2fold increased Km value compared to the wild type, the mutant shows increased retention time, suggesting a smaller molecule size than dimeric wild type enzyme); Comamonas testosteroni [Hwang 2009]
- D249K (he mutation leads to 4fold increased Km value compared to the wild type, the mutant shows increased retention time, suggesting a smaller molecule size than dimeric wild type enzyme); Comamonas testosteroni [Hwang 2009]
- D249K (mutation interrupts salt bridge between residues D249 and R167, secondary structure similar to wild-type. 1.4fold decrease in catalytic efficiency, decrease in melting temperature); Comamonas testosteroni [Hwang 2009]
- D249S (mutation interrupts salt bridge between residues D249 and R167, secondary structure similar to wild-type. 1400fold decrease in catalytic efficiency, decrease in melting temperature); Comamonas testosteroni [Hwang 2009]
- D249S (the mutant has similar kinetic parameters to wild type enzyme); Comamonas testosteroni [Hwang 2009]
- E276R (site-directed mutagenesis, the mutation alters the cofactor specificity of AKR1C17 from NAD+ to NADP+, the switch is analogy th the residues of AKR1C9 and its cofactor specificity, overview); Rattus norvegicus [Sanai 2007]
- F118A (site-directed mutagenesis, altered kinetic and catalytic efficiency compared to the wild-type enzyme); Rattus norvegicus [Penning 2003]
- F118A (site-directed mutagenesis, mutation of a substrate binding residue, altered steroid recognition and kinetics compared to the wild-type enzyme); Rattus norvegicus [Heredia 2003]
- F129A (site-directed mutagenesis, mutation of a substrate binding residue, altered steroid recognition and kinetics compared to the wild-type enzyme, highly reduced activity); Rattus norvegicus [Heredia 2003]
- K157A (the NADH binding affinity of K157A mutant is much lower than that of the wild-type, mainly due to loss of a hydrogen bond); Pseudomonas sp. B-0831 [Shiota 2018]
- K159A (decrease in catalytic constant and increase in the dissociation constant. The enzyme-bound NADH decreases the fluorescence anisotropy value in the decreasing order WT, N86A, Y155F, K159A, indicating an increase in the mobility of the bound NADH for the mutants. Hydrogen bonding with the hydroxyl group of nicotinamide ribose by residues K159 and Y155 is important to maintain the orientation of NADH and contributes greatly to the transition-state binding energy to facilitate the catalysis. Residue N86 is important for stabilizing the position of K159); Comamonas testosteroni [Chang 2010]
- K159A (decrease in the catalytic constant by 56fold and increase in the dissociation constant by 75fold. The enzyme-bound NADH decreases the fluorescence anisotropy value in the decreasing order WT, N86A, Y155F, K159A, indicating an increase in the mobility of the bound NADH for the mutants. Hydrogen bonding with the hydroxyl group of nicotinamide ribose by K159 and Y155 is important to maintain the orientation of NADH and contributes greatly to the transition-state binding energy to facilitate the catalysis); Comamonas testosteroni [Chang 2010]
- K159A (site-directed mutagenesis, the mutant shows altered kinetics and pH profile, and 200fold reduced activity compared to the wild-type); Comamonas testosteroni [Hwang 2005]
- K159A (site-directed mutagenesis, the mutation changes the rate-limiting step to the hydride transfer, proton transfer is blocked in the mutant but can be rescued using exogenous proton acceptors, such as buffers, small primary amines, and azide, overview); Comamonas testosteroni [Chang 2007]
- K159M (site-directed mutagenesis, the mutation changes the rate-limiting step to the hydride transfer, proton transfer is blocked in the mutant but can be rescued using exogenous proton acceptors, such as buffers, small primary amines, and azide, overview); Comamonas testosteroni [Chang 2007]
- L54A (site-directed mutagenesis, altered kinetic and catalytic efficiency compared to the wild-type enzyme); Rattus norvegicus [Penning 2003]
- L54A (site-directed mutagenesis, mutation of a substrate binding residue, altered steroid recognition and kinetics compared to the wild-type enzyme); Rattus norvegicus [Heredia 2003]
- N306A (site-directed mutagenesis, altered kinetic and catalytic efficiency compared to the wild-type enzyme); Rattus norvegicus [Penning 2003]
- N306A (site-directed mutagenesis, mutation of a substrate binding residue, altered steroid recognition and kinetics compared to the wild-type enzyme); Rattus norvegicus [Heredia 2003]
- N86A (decrease in catalytic constant and increase in the dissociation constant. The enzyme-bound NADH decreases the fluorescence anisotropy value in the decreasing order WT, N86A, Y155F, K159A, indicating an increase in the mobility of the bound NADH for the mutants. Hydrogen bonding with the hydroxyl group of nicotinamide ribose by residues K159 and Y155 is important to maintain the orientation of NADH and contributes greatly to the transition-state binding energy to facilitate the catalysis. Residue N86 is important for stabilizing the position of K159); Comamonas testosteroni [Chang 2010]
- N86A (decrease in the catalytic constant by 37fold and increase in the dissociation constant by 8fold. The enzyme-bound NADH decreases the fluorescence anisotropy value in the decreasing order WT, N86A, Y155F, K159A, indicating an increase in the mobility of the bound NADH for the mutants. Residue N86 is important for stabilizing the position of K159); Comamonas testosteroni [Chang 2010]
- P185A (site-directed mutagenesis, analysis of kinetics and structure compared to the wild-type enzyme); Comamonas testosteroni [Hwang 2013]
- P185G (site-directed mutagenesis, analysis of kinetics and structure compared to the wild-type enzyme); Comamonas testosteroni [Hwang 2013]
- Q270K (site-directed mutagenesis, the mutation alters the cofactor specificity of AKR1C17 from NAD+ to NADP+, the switch is analogy th the residues of AKR1C9 and its cofactor specificity, overview); Rattus norvegicus [Sanai 2007]
- Q270K/E276R (site-directed mutagenesis, the mutation alters the cofactor specificity of AKR1C17 from NAD+ to NADP+, the switch is analogy th the residues of AKR1C9 and its cofactor specificity, overview); Rattus norvegicus [Sanai 2007]
- R276E (site-directed mutagenesis, the mutant shows increased preference for the oxidation reaction compared to the wild-type enzyme); Rattus norvegicus [Papari-Zareei 2006]
- R276G (site-directed mutagenesis, the mutant shows slightly increased preference for the reduction reaction compared to the wild-type enzyme); Rattus norvegicus [Papari-Zareei 2006]
- R276M (site-directed mutagenesis, the mutant shows slightly increased preference for the reduction reaction compared to the wild-type enzyme); Rattus norvegicus [Papari-Zareei 2006]
- S114A (mutant enzyme exhibits a pronounced increase in the magnitude of ellipticity at 222 nm. S114A mutant enzyme decreases 3100fold in catalytic efficiency with no apparent change in Km for substrates. Addition of NADH to S114A mutant enzyme induces a secondary structural change); Comamonas testosteroni [Chang 2009]
- S114A (mutant shows higher Km and lower kcat values in both oxidation and reduction reactions); Pseudomonas sp. B-0831 [Shiota 2018]
- S114A (site-directed mutagenesis, the mutant shows altered kinetics and pH profile, and 3400fold reduced activity compared to the wild-type); Comamonas testosteroni [Hwang 2005]
- S114A (the mutation eliminates the hydrogen bonding interaction with P185, causing a conformational change in a nonproductive binding of NADH and a significant loss of activity, the mutant enzyme decreases 3100fold in V/Et value with no apparent change in Km value for substrates); Comamonas testosteroni [Chang 2009]
- S114A/Y153F (double mutation results in a significant decrease in kcat relative to the single mutant Y153F); Pseudomonas sp. B-0831 [Shiota 2018]
- S114A/Y155F (site-directed mutagenesis, the mutant shows altered kinetics and pH profile, and 200000fold reduced activity compared to the wild-type); Comamonas testosteroni [Hwang 2005]

References:
[Boutin 1986] Boutin, J.A.; Shikita, M.; Talalay, P. Rat liver microsomal 3alpha-hydroxysteroid dehydrogenase and dihydrodiol dehydrogenase: solubilization, separation and partial purification (1986), Biochem. Biophys. Res. Commun., 135, 795-801.
[Penning 1985] Penning, T.M.; Sharp, R.B.; Krieger, N.R. Purification and properties of 3alpha-hydroxysteroid dehydrogenase from rat brain cytosol. Inhibition by nonsteroidal anti-inflammatory drugs and progestins (1985), J. Biol. Chem., 260, 15266-15272.
[Ikeda 1984] Ikeda, M.; Hattori, H.; Ikeda, N.; Hayakawa, S.; Ohmori, S. Purification and characterization of the multiple forms of 3alpha-hydroxysteroid dehydrogenase in rat liver cytosol (1984), Hoppe-Seyler's Z. Physiol. Chem., 365, 377-391.
[Hara 1988] Hara, A.; Inoue, Y.; Nakagawa, M.; Naganeo, F.; Sawada, H. Purification and characterization of NADP+-dependent 3alpha-hydroxysteroid dehydrogenase from mouse liver cytosol (1988), J. Biochem., 103, 1027-1034.
[Hastings 1981] Hastings, C.; Hansson, V. Kinetic properties of the soluble 3alpha-hydroxysteroid dehydrogenase from rat testis and epididymis (1981), J. Steroid Biochem., 14, 705-711.
[Jacobi 1977] Jacobi, G.H.; Moore, R.J.; Wilson, J.D. Characterization of the 3alpha-hydroxysteroid dehydrogenase of dog prostate (1977), J. Steroid Biochem., 8, 719-723.
[Nimrod 1975] Nimrod, A.; Lamprecht, S.A.; Lindner, H.R. Separation and characterization of two 3-hydroxysteroid oxidoreductases from the soluble fraction of rat ovarian cells (1975), J. Steroid Biochem., 6, 1205-1209.
[Inano 1977] Inano, H.; Hayashi, S.; Tamaoki, B. Prostate 3alpha-hydroxysteroid dehydrogenase: its partial purification and properties (1977), J. Steroid Biochem., 8, 41-46.
[Golf 1976] Golf, S.W.; Graef, V.; Nowotny, E. Solubilization and purification of a 3alpha-hydroxysteroid dehydrogenase in rat liver microsomes (1976), Hoppe-Seyler's Z. Physiol. Chem., 357, 35-40.
[Biswas 1997] Biswas, M.G.; Russel, D.W. Expression cloning and characterization of oxidative 17beta- and 3alpha-hydroxysteroid dehydrogenase from rat and human prostate (1997), J. Biol. Chem., 272, 15959-15966.
[Chetyrkin 2001] Chetyrkin, S.V.; Belyaeva, O.V.; Gough, W.H.; Kedishvili, N.Y. Characterization of a novel type of human microsomal 3alpha-hydroxysteroid dehydrogenase (2001), J. Biol. Chem., 276, 22278-22286.
[Campbell 1990] Campbell, J.S.; Karavolas, H.J. Purification of the NADPH:5alpha-dihydroxyprogesterone 3alpha-hydroxysteroid oxidoreductase from female rat pituitary cytosol (1990), J. Steroid Biochem. Mol. Biol., 37, 215-222.
[Iyer 1992] Iyer, R.B.; Binstock, J.M.; Schwartz, I.S.; Gordon, G.G.; Weinstein, B.I.; Southern, A.L. Purification and properties of human hepatic 3alpha-hydroxysteroid dehydrogenase (1992), J. Steroid Biochem. Mol. Biol., 43, 343-349.
[Lin 1997] Lin, H.K.; Jez, J.M.; Schlegel, B.P.; Peehl, D.M.; Pachter, J.A.; Penning, T.M. Expression and characterization of recombinant type 2: 3alpha-hydroxysteroid dehydrogenase (HSD) from human prostate: demonstration of bifunctional 3alpha/17beta-HSD activity and cellular distribution (1997), Mol. Endocrinol., 11, 1971-1984.
[Adachi 1997] Adachi, O.; Toyama, H.; Matsushita, K. Purification and properties of 3alpha-hydroxysteroid dehydrogenase from Pseudomonas putida (1997), Biosci. Biotechnol. Biochem., 61, 131-137.
[Nanjo 1992] Nanjo, H.; Terada, T.; Umemura, T.; Nishinaka, T.; Mizoguchi, T.; Nishihara, T. Characterization of bovine liver cytosolic 3alpha-hydroxysteroid dehydrogenase and its aldo-keto reductase activity (1992), Int. J. Biochem., 24, 815-820.
[Zhu 2001] Zhu, D.W.; Cantin, L.; Nahoum, V.; Rehse, P.; Luu-The, V.; Labrie, F.; Breton, R.; Lin S.X. Crystallization and preliminary X-ray crystallographic analysis of the human type 3 3alpha-hydroxysteroid dehydrogenase at 1.8 A resolution (2001), Acta Crystallogr. Sect. D, 57, 589-591.
[Gao 1998] Gao, X.; Liu, J.; Li, G. Purification and properties of 3alpha-hydroxysteroid dehydrogenase and 3-keto-5beta-steroid-DELTA4-dehydrogenase (1998), Ann. N. Y. Acad. Sci., 864, 383-392.
[Pawlowski 1991] Pawlowski, J.; Huizinga, M.; Penning, T.M. Isolation and partial characterization of a full length cDNA clone for 3alpha-hydroxysteroid dehydrogenase: a potential target enzyme for nonsteroidal anti.inflammatory drugs (1991), Agents Actions, 34, 289-293.
[Sugimoto 1990] Sugimoto, Y.; Ohta, Y.; Morikawa, T.; Yamashita, T.; Yoshida, M.; Tamaoki, B. In vitro metabolism of testosterone on hepatic tissue of chicken (Gallus domesticus) (1990), J. Steroid Biochem., 35, 271-279.
[Stolz 1987] Stolz, A.; Takikawa, H.; Sugiyama, Y.; Kuhlenkamp, J.; Kaplowitz, N. 3alpha-hydroxysteroid dehydrogenase activity of the Y'bile acid binders in rat liver cytosol. Identification, kinetics, and physiologic significance (1987), J. Clin. Invest., 79, 427-434.
[Li 1997] Li, X.; Bertics, P.J.; Karavolas, H.J. Regional distribution of cytosolic and particulate 5alpha-dihydroprogesterone 3alpha-hydroxysteroid oxidoreductases in female rat brain (1997), J. Steroid Biochem. Mol. Biol., 60, 311-318.
[Krause 1980] Krause, J.E.; Karavolas, H.J. Subcellular location of hypothalamic progesterone metabolizing enzymes and evidence for distinct NADH- and NADPH-linked 3alpha-hydroxysteroid oxidoreductase activities (1980), J. Steroid Biochem., 13, 271-280.
[Karavolas 1993] Karavolas, H.J.; Hodges, D.R. Changes in pituitary, hypothalamic and brain progestin-metabolizing enzyme activities during lactation (1993), J. Steroid Biochem. Mol. Biol., 44, 299-303.
[Seitz 1994] Seitz, H.U.; Gaertner, D.E. Enzymes in cardenolide-accumulating shoot cultures of Digitalis purpurea (1994), Plant Cell Tissue Organ Cult., 38, 337-344.
[Bertics 1984] Bertics, P.J.; Edman, C.F.; Karavolas, H.J. Potent inhibition of the hypothalamic progesterone 5alpha-reductase by a 5alpha-dihydroprogesterone analog (1984), J. Biol. Chem., 259, 107-111.
[Stuhlemmer 1996] Stuhlemmer, U.; Kreis, W. Cardenolide formation and activity of pregnane-modifying enzymes in cell suspension cultures, shoot cultures and leaves of Digitalis lanata (1996), Plant Physiol. Biochem., 34, 85-91.
[Lindemann 1997] Lindemann, P.; Luckner, M. Biosynthesis of pregnane derivatives in somatic embryos of Digitalis lanata (1997), Phytochemistry, 46, 507-513.
[Morikawa 1990] Morikawa, T.; Tamaoki, B. Purification and characterization of 3alpha-hydroxysteroid dehydrogenase from chicken hepatic cytosol (1990), J. Steroid Biochem. Mol. Biol., 37, 569-574.
[Jin 2003] Jin, Y.; Cooper, W.C.; Penning, T.M. Examination of the differences in structure-function of human and rat 3alpha-hydroxysteroid dehydrogenase (2003), Chem. Biol. Interact., 143-144, 383-392.
[Heredia 2003] Heredia, V.V.; Kruger, R.G.; Penning, T.M. Steroid-binding site residues dictate optimal substrate positioning in rat 3alpha-hydroxysteroid dehydrogenase (3alpha-HSD or AKR1C9) (2003), Chem. Biol. Interact., 143-144, 393-400.
[Rizner 2003] Rizner, T.L.; Lin, H.K.; Peehl, D.M.; Steckelbroeck, S.; Bauman, D.R.; Penning, T.M. Human type 3 3alpha-hydroxysteroid dehydrogenase (aldo-keto reductase 1C2) and androgen metabolism in prostate cells (2003), Endocrinology, 144, 2922-2932.
[Steckelbroeck 2004a] Steckelbroeck, S.; Jin, Y.; Gopishetty, S.; Oyesanmi, B.; Penning, T.M. Human cytosolic 3alpha-hydroxysteroid dehydrogenases of the aldo-keto reductase superfamily display significant 3beta-hydroxysteroid dehydrogenase activity: implications for steroid hormone metabolism and action (2004), J. Biol. Chem., 279, 10784-10795.
[Gao 2002] Gao, C.Q.; Dhooge, W.S.; Kaufman, J.M.; Weyne, J.J.; Eechaute, W.P. Hypothalamic 5alpha-reductase and 3alpha-oxidoreductase activity in the male rat (2002), J. Steroid Biochem. Mol. Biol., 80, 91-98.
[Lou 2002] Lou, Z.; Johnson, J.V.; James, M.O. Intestinal and hepatic microsomal metabolism of testosterone and progesterone by a 3alpha-hydroxysteroid dehydrogenase to the 3alpha-hydroxy derivatives in the channel catfish, Ictalurus punctatus (2002), J. Steroid Biochem. Mol. Biol., 82, 413-424.
[Penning 2003] Penning, T.M.; Jin, Y.; Heredia, V.V.; Lewis, M. Structure-function relationships in 3alpha-hydroxysteroid dehydrogenases: a comparison of the rat and human isoforms (2003), J. Steroid Biochem. Mol. Biol., 85, 247-255.
[Penning 2004] Penning, T.M.; Jin, Y.; Steckelbroeck, S.; Lanisnik Rizner, T.; Lewis, M. Structure-function of human 3alpha-hydroxysteroid dehydrogenases: genes and proteins (2004), Mol. Cell. Endocrinol., 215, 63-72.
[Steckelbroeck 2004b] Steckelbroeck, S.; Jin, Y.; Oyesanmi, B.; Kloosterboer, H.J.; Penning, T.M. Tibolone is metabolized by the 3alpha/3beta-hydroxysteroid dehydrogenase activities of the four human isozymes of the aldo-keto reductase 1C subfamily: Inversion of stereospecificity with a DELTA5(10)-3-ketosteroid (2004), Mol. Pharmacol., 66, 1702-1711.
[Hwang 2005] Hwang, C.; Chang, Y.; Hsu, C.; Hsu, H.; Li, C.; Pon, H. Mechanistic roles of Ser-114, Tyr-155, and Lys-159 in 3alpha-hydroxysteroid dehydrogenase/carbonyl reductase from Comamonas testosteroni (2005), J. Biol. Chem., 280, 3522-3528.
[Jin 2006] Jin, Y.; Penning, T.M. Multiple steps determine the overall rate of the reduction of 5alpha-dihydrotestosterone catalyzed by human type 3 3alpha-hydroxysteroid dehydrogenase: implications for the elimination of androgens (2006), Biochemistry, 45, 13054-13063.
[Papari-Zareei 2006] Papari-Zareei, M.; Brandmaier, A.; Auchus, R.J. Arginine 276 controls the directional preference of AKR1C9 (rat liver 3alpha-hydroxysteroid dehydrogenase) in human embryonic kidney 293 cells (2006), Endocrinology, 147, 1591-1597.
[Okochi 2006] Okochi, M.; Nakagawa, I.; Kobayashi, T.; Hayashi, S.; Furusaki, S.; Honda, H. Enhanced activity of 3alpha-hydroxysteroid dehydrogenase by addition of the co-solvent 1-butyl-3-methylimidazolium (l)-lactate in aqueous phase of biphasic systems for reductive production of steroids (2006), J. Biotechnol., 128, 376-382.
[Steckelbroeck 2006] Steckelbroeck, S.; Oyesanmi, B.; Jin, Y.; Lee, S.H.; Kloosterboer, H.J.; Penning, T.M. Tibolone metabolism in human liver is catalyzed by 3alpha/3beta-hydroxysteroid dehydrogenase activities of the four isoforms of the aldo-keto reductase (AKR)1C subfamily (2006), J. Pharmacol. Exp. Ther., 316, 1300-1309.
[Yee 2006] Yee, D.J.; Balsanek, V.; Bauman, D.R.; Penning, T.M.; Sames, D. Fluorogenic metabolic probes for direct activity readout of redox enzymes: Selective measurement of human AKR1C2 in living cells (2006), Proc. Natl. Acad. Sci. USA, 103, 13304-13309.
[Sanai 2007] Sanai, M.; Endo, S.; Matsunaga, T.; Ishikura, S.; Tajima, K.; El-Kabbani, O.; Hara, A. Rat NAD+-dependent 3alpha-hydroxysteroid dehydrogenase (AKR1C17): a member of the aldo-keto reductase family highly expressed in kidney cytosol (2007), Arch. Biochem. Biophys., 464, 122-129.
[Uwai 2008] Uwai, K.; Konno, N.; Yasuta, Y.; Takeshita, M. Electronic effects of para-substitution on acetophenones in the reaction of rat liver 3alpha-hydroxysteroid dehydrogenase (2008), Bioorg. Med. Chem., 16, 1084-1089.
[Cooper 2007] Cooper, W.C.; Jin, Y.; Penning, T.M. Elucidation of a complete kinetic mechanism for a mammalian hydroxysteroid dehydrogenase (HSD) and identification of all enzyme forms on the reaction coordinate: the example of rat liver 3alpha-HSD (AKR1C9) (2007), J. Biol. Chem., 282, 33484-33493.
[Chang 2007] Chang, Y.H.; Chuang, L.Y.; Hwang, C.C. Mechanism of proton transfer in the 3alpha-hydroxysteroid dehydrogenase/carbonyl reductase from Comamonas testosteroni (2007), J. Biol. Chem., 282, 34306-34314.
[Hoffmann 2007] Hoffmann, F.; Sotriffer, C.; Evers, A.; Xiong, G.; Maser, E. Understanding oligomerization in 3alpha-hydroxysteroid dehydrogenase/carbonyl reductase from Comamonas testosteroni: an in silico approach and evidence for an active protein (2007), J. Biotechnol., 129, 131-139.
[Azzarello 2008] Azzarello, J.; Fung, K.M.; Lin, H.K. Tissue distribution of human AKR1C3 and rat homolog in adult genitourinary system (2008), J. Histochem. Cytochem., 56, 853-861.
[Wang 2008] Wang, S.; Yang, Q.; Fung, K.M.; Lin, H.K. AKR1C2 and AKR1C3 mediated prostaglandin D2 metabolism augments the PI3K/Akt proliferative signaling pathway in human prostate cancer cells (2008), Mol. Cell. Endocrinol., 289, 60-66.
[Stayrook 2008] Stayrook, K.R.; Rogers, P.M.; Savkur, R.S.; Wang, Y.; Su, C.; Varga, G.; Bu, X.; Wei, T.; Nagpal, S.; Liu, X.S.; Burris, T.P. Regulation of human 3 alpha-hydroxysteroid dehydrogenase (AKR1C4) expression by the liver X receptor alpha (2008), Mol. Pharmacol., 73, 607-612.
[Meyer 2008] Meyer, L.; Venard, C.; Schaeffer, V.; Patte-Mensah, C.; Mensah-Nyagan, A.G. The biological activity of 3alpha-hydroxysteroid oxido-reductase in the spinal cord regulates thermal and mechanical pain thresholds after sciatic nerve injury (2008), Neurobiol. Dis., 30, 30-41.
[Hwang 2009] Hwang, C.C.; Hsu, C.N.; Huang, T.J.; Chiou, S.J.; Hong, Y.R. Interactions across the interface contribute the stability of homodimeric 3alpha-hydroxysteroid dehydrogenase/carbonyl reductase (2009), Arch. Biochem. Biophys., 490, 36-41.
[Chang 2009] Chang, Y.H.; Huang, T.J.; Chuang, L.Y.; Hwang, C.C. Role of S114 in the NADH-induced conformational change and catalysis of 3alpha-hydroxysteroid dehydrogenase/carbonyl reductase from Comamonas testosteroni (2009), Biochim. Biophys. Acta, 1794, 1459-1466.
[Hidai 2009] Hidai, C.; Kitano, H.; Kokubun, S. The Del1 deposition domain can immobilize 3alpha-hydroxysteroid dehydrogenase in the extracellular matrix without interfering with enzymatic activity (2009), Bioprocess Biosyst. Eng., 32, 569-573.
[Xiong 2009b] Xiong, G.; Luo, Y.; Jin, S.; Maser, E. Cis- and trans-regulatory elements of 3alpha-hydroxysteroid dehydrogenase/carbonyl reductase as biosensor system for steroid determination in the environment (2009), Chem. Biol. Interact., 178, 215-220.
[Chang 2010] Chang, Y.H.; Wang, C.Z.; Chiu, C.C.; Chuang, L.Y.; Hwang, C.C. Contributions of active site residues to cofactor binding and catalysis of 3alpha-hydroxysteroid dehydrogenase/carbonyl reductase (2010), Biochim. Biophys. Acta, 1804, 235-241.
[Mundaca 2012] Mundaca, R.A.; Moreno-Guzman, M.; Eguilaz, M.; Yanez-Sedeno, P.; Pingarron, J.M. Enzyme biosensor for androsterone based on 3alpha-hydroxysteroid dehydrogenase immobilized onto a carbon nanotubes/ionic liquid/NAD+ composite electrode (2012), Talanta, 99, 697-702.
[Zhang 2014] Zhang, B.; Zhu, D.; Hu, X.; Zhou, M.; Shang, P.; Lin, S. Human 3-alpha hydroxysteroid dehydrogenase type 3 (3alpha-HSD3): The V54L mutation restricting the steroid alternative binding and enhancing the 20alpha-HSD activity (2014), J. Steroid Biochem. Mol. Biol., 141, 135-143.
[Zhang 2016] Zhang, B.; Hu, X.; Wang, X.; Theriault, J.; Zhu, D.; Shang, P.; Labrie, F.; Lin, S. Human 3alpha-hydroxysteroid dehydrogenase type 3: structural clues of 5alpha-DHT reverse binding and enzyme down-regulation decreasing MCF7 cell growth (2016), Biochem. J., 473, 1037-1046.
[Yunes 2015] Yunes, R.; Casas, S.; Gaglio, E.; Cabrera, R. Progesterone exerts a neuromodulatory effect on turning behavior of hemiparkinsonian male rats: expression of 3alpha-hydroxysteroid oxidoreductase and allopregnanolone as suggestive of GABA A receptors involvement (2015), Parkinsons Dis., 2015, 431690.
[Hwang 2013] Hwang, C.C.; Chang, Y.H.; Lee, H.J.; Wang, T.P.; Su, Y.M.; Chen, H.W.; Liang, P.H. The catalytic roles of P185 and T188 and substrate-binding loop flexibility in 3alpha-hydroxysteroid dehydrogenase/carbonyl reductase from Comamonas testosteroni (2013), PLoS ONE, 8, e63594.
[Chen 2015] Chen, J.; Gao, X.; Hong, L.; Ma, L.; Li, Y. Expression, purification and functional characterization of a novel 3alpha-hydroxysteroid dehydrogenase from Pseudomonas aeruginosa (2015), Protein Expr. Purif., 115, 102-108.
[Shiota 2018] Shiota, A.; Inaba, S.; Oda, M. Effects of active site residues of 3alpha-hydroxysteroid dehydrogenase from Pseudomonas sp. b-0831 on its catalysis and cofactor binding (2018), Biosci. Biotechnol. Biochem., 82, 1702-1707 .
[Wu 2017] Wu, Y.; Li, L.; Zhou, S.; Shen, Q.; Lin, H.; Zhu, Q.; Sun, J.; Ge, R.S. Apigenin inhibits rat neurosteroidogenic 5alpha-reductase 1 and 3alpha-hydroxysteroid dehydrogenase (2017), Neurochem. Int., 110, 84-90 .